Retinal dehydrogenase 2 (ALDH1A2, UniProt O94788)

Organism: Homo sapiens
EC: 1.2.1.36

Function
Recognizes as substrates free retinal and cellular retinol-binding protein-bound retinal. Does metabolize octanal and decanal but does not metabolize citral, benzaldehyde, acetaldehyde and propanal efficiently (By similarity).

Reactions catalysed
9-cis-Retinal + NAD + Water => 9-cis-Retinoic acid + NADH
Vitamin A + NAD + Water => all-trans-Retinoic acid + NADH